MNXR204274: reaction in the MetaNetX namespace

Reaction: H(+) [side 1] + ADP [side 1] + Atorvastatin-ether-glucuronide -G1 [side 1] + phosphate [side 1] = ATP [side 1] + Atorvastatin-ether-glucuronide -G1 [side 2] + H2O [side 1]
Mass and charge balanced. Transport between compartments.
Compounds:
- H(+) (MNXM1; mnx:PROTON), H, charge 1, SMILES [H+]
- ADP (MNXM40333; chebi:456216), C10H12N5O10P2, charge -3, SMILES NC1=NC=NC2=C1N=CN2[C@@H]1O[C@H](COP(=O)([O-])OP(=O)([O-])[O-])[C@@H](O)[C@H]1O
- Atorvastatin-ether-glucuronide -G1 (MNXM744659; biggM:atvethgluc), C45H51FN2O17, charge 0, SMILES CC(C)C1=C(C(=O)NC2=CC=CC=C2)C(C2=CC=CC=C2)=C(C2=CC=C(F)C=C2)N1CCC(CC(CC(=O)O)OC1OC(C(=O)O)C(O)C(O)C1O)OC1OC(C(=O)O)C(O)C(O)C1O
- phosphate (MNXM9; chebi:43474), HO4P, charge -2, SMILES [H]OP(=O)([O-])[O-]
- ATP (MNXM3; chebi:30616), C10H12N5O13P3, charge -4, SMILES NC1=NC=NC2=C1N=CN2[C@@H]1O[C@H](COP(=O)([O-])OP(=O)([O-])OP(=O)([O-])[O-])[C@@H](O)[C@H]1O
- H2O (WATER; mnx:WATER), H2O, charge 0, SMILES [H]O[H]

The same reaction in each source database:
- VMH ATVETHGLUCabc: Water [cytosol] + ATP [cytosol] + atorvastatin-ether-glucuronide -G1 [extracellular] => h [cytosol] + ADP [cytosol] + hydrogenphosphate [cytosol] + atorvastatin-ether-glucuronide -G1 [cytosol]
